References for The Pore-forming Trypanolytic Apolipoprotein A1 Factor (APOL1) Family (TC 1.C.127)

Carney, E.F. (2019). APOL1 risk variants induce opening of the mitochondrial permeability transition pore. Nat Rev Nephrol 15: 730.
Schaub, C., J. Verdi, P. Lee, N. Terra, G. Limon, J. Raper, and R. Thomson. (2020). Cation channel conductance and pH gating of the innate immunity factor APOL1 is governed by pore lining residues within the C-terminal domain. J. Biol. Chem. [Epub: Ahead of Print]
Schaub, C., P. Lee, A. Racho-Jansen, J. Giovinazzo, N. Terra, J. Raper, and R. Thomson. (2021). Coiled-coil binding of the leucine zipper domains of APOL1 is necessary for the open cation channel conformation. J. Biol. Chem. 101009. [Epub: Ahead of Print]
Thomson, R. and A. Finkelstein. (2015). Human trypanolytic factor APOL1 forms pH-gated cation-selective channels in planar lipid bilayers: relevance to trypanosome lysis. Proc. Natl. Acad. Sci. USA 112: 2894-2899.